DLBS 1425
Homo sapiens, Comparative Toxicogenomics Database, MeSH C558638

DLBS 1425 results in increased expression of mRNA:
- BAD, BAX, BBC3, CDKN1A (PMID 20703095)

DLBS 1425 results in increased cleavage of protein:
- CASP9, PARP1 (PMID 20703095)

DLBS 1425 results in decreased expression of mRNA:
- BCL2L1 (PMID 20703095)

DLBS 1425 results in increased activity of protein:
- CASP9 (PMID 20703095)

DLBS 1425 results in increased expression of protein:
- PTEN (PMID 20703095)
